bacteriochlorophyllide-c:S-adenosyl-L-methionine oxidoreductase (C-7(1)-hydroxylating)
KEGG reaction R11710

Equation
2 S-Adenosyl-L-methionine + Bacteriochlorophyllide c + H2O <=> Bacteriochlorophyllide e + 2 5'-Deoxyadenosine + 2 L-Methionine

Compounds
* H2O (C00001, H2O)
* S-Adenosyl-L-methionine (C00019, C15H22N6O5S)
* L-Methionine (C00073, C5H11NO2S)
* 5'-Deoxyadenosine (C05198, C10H13N5O3)
* Bacteriochlorophyllide c (C18161, C31H28MgN4O4(R1)(R2))
* Bacteriochlorophyllide e (C21582, C31H26MgN4O5(R1)(R2))

Substrate-product pairs
* Bacteriochlorophyllide c / Bacteriochlorophyllide e (RC00769)

Pathways
* Porphyrin metabolism (map00860)
* Biosynthesis of secondary metabolites (map01110)

Enzymes
* bacteriochlorophyllide c C-71-hydroxylase (EC 1.17.98.2)

Orthologs
* bacteriochlorophyllide c C-7(1)-hydroxylase (bciD, K21312)

Comment
* three-step reaction (see R11484+R10437+R11709)

Cross-references
* RHEA: 52255
